Parameter Identifiability and Sensitivity Analysis Predict Targets for Enhancement of STAT1 Activity in Pancreatic Cancer and Stellate Cells
Parameter Identifiability and Sensitivity Analysis Predict Targets for Enhancement of STAT1 Activity in Pancreatic Cancer and Stellate Cells. Katja Rateitschak, et al. PLoS Comput Biol. 2012 Dec;8(12):e1002815. PMC3527226, F1

The network shows key reactions of the pathway. IFNγ activates the type II IFN receptor. To keep the model simple, Janus kinases (JAK) are not considered separately but as part of the active receptor complex only. The receptor-associated JAKs phosphorylate cytosolic STAT1 (STAT1Uc), followed by rapid and high affinity formation of homodimers (STAT1Dc). STAT1Dc translocates into the nucleus (STAT1Dn). Nuclear STAT1D can be dephosphorylated, leading to nuclear export of the resulting STAT1Un into the cytoplasm. STAT1Uc can also shuttle into the nucleus. As a transcription factor, STAT1 induces the transcription of specific target genes. The network considers STAT1 itself and SOCS1 as target genes of IFNγ-activated signalling. SOCS1 is a potential negative feedback regulator; inhibiting the phosphorylation of STAT1Uc. The annotation delay refers to temporal differences between IFNγ action at the receptor level and consecutive steps. We could omit the binding of nuclear phosphorylated STAT1 to the DNA in this work comparing to , , because the slightly simplified model leads to indistinguishable fits, as shown in Figures S1 and S2 in .

Text mining of the figure suggests these Homo sapiens genes: IFNG, SOCS1, IFNA1
